Pathway figure: Current and proposed molecular mechanisms augmenting myogenic reactivity in subarachnoid hemorrhage
Paper: Cerebral artery myogenic reactivity: The next frontier in developing effective interventions for subarachnoid hemorrhage. Darcy Lidington, et al. J Cereb Blood Flow Metab. 2018 Jan;38(1):17-37. PMC5757446, Figure 2
Automatic matches of the figure's words to Homo sapiens gene names (unchecked): TNF, CFTR, SPHK1, SPP1, RHOA

Caption: Current and proposed molecular mechanisms augmenting myogenic reactivity in subarachnoid hemorrhage. A mechanosensitive complex localized to the plasma membrane initiates the myogenic response, resulting in membrane potential depolarization, calcium entry and extracellular signal-regulated kinase 1 and 2 (ERK1/2) activation. ERK1/2 phosphorylates sphingosine kinase 1 (Sphk1), eliciting its translocation to the plasma membrane and synthesis of sphingosine-1-phosphate (S1P) from sphingosine. Intracellular S1P modulates pressure-stimulated calcium elevation, which activates calmodulin (CAM), myosin light chain kinase (MLCK) and the contraction apparatus. Extracellular S1P activates the S1P2 receptor subtype (S1P2R) to activate the RhoA/Rho kinase (ROCK) signaling pathway, which inhibits myosin light chain phosphatase (MLCP). Inhibiting MLCP enhances MLCK's activation of the contractile apparatus. Extracellular S1P is sequestered from S1P2R by the cystic fibrosis transmembrane conductance regulator (CFTR), which transports S1P across the plasma membrane for dephosphorylation by S1P phosphohydrolase 1 (SPP1). In subarachnoid hemorrhage (SAH), the induction of inflammatory tumor necrosis factor (TNF) signaling curtails CFTR gene expression (not shown) and accelerates CFTR degradation mechanisms: this results in higher S1P bioavailability for S1P2R signaling and increases activation of the contractile apparatus. In experimental settings, preventing TNF signaling (etanercept; ETN) or antagonizing S1P2R signaling (JTE013) successfully blocks this pathological process. Therapeutics that increases CFTR expression (Lumacaftor) or activity (Ivacaftor) would be expected to have similar efficacy in terms of blocking the pathological enhancement of S1P/S1P2R signaling: their value as a therapeutic intervention awaits experimental validation.
